OptFlux repository model iCyc792: C4 photosynthetic carbon assimilation cycle, NAD-ME type
Organism: an organism that the file does not name
2 reactions.
The model file names no subsystems; reactions are grouped by the subsystem or pathway that their identifiers have in BiGG, VMH, KEGG or MetaCyc, so a group may be only a fragment of its pathway.

1. L-alanine transport via diffusion (extracellular to periplasm) (rxn08104)
   L-Alanine [extracellular] ⇌ L-Alanine [periplasm]

2. L-aspartate transport via diffusion (extracellular to periplasm) (rxn08170)
   L-Aspartate [extracellular] ⇌ L-Aspartate [periplasm]